Ortholog: alkene monooxygenase coupling protein
KEGG ortholog K22355
Symbol: etnB

Reactions catalysed
  Ethylene + Oxygen + NADH + H+ <=> Ethylene oxide + NAD+ + H2O (R05444)
  Vinyl chloride + NADH + H+ + Oxygen <=> Chloroethylene oxide + NAD+ + H2O (R11901)

Pathways
  Chloroalkane and chloroalkene degradation (map00625)
  Metabolic pathways (map01100)
  Microbial metabolism in diverse environments (map01120)

References
  Coleman NV and Spain JC. Epoxyalkane: coenzyme M transferase in the ethene and vinyl chloride biodegradation pathways of mycobacterium strain JS60. J Bacteriol 185:5536-45 (2003) doi:10.1128/JB.185.18.5536-5545.2003
